Organism: Brucella suis biovar 1 (strain 1330)

Sub-pathway: protoheme from protoporphyrin-IX
Step 1 of 1: Ferrochelatase, gene hemH (BRA0076), UniProt P0A3D7, EC 4.98.1.1
  heme b + 2 H(+) = protoporphyrin IX + Fe(2+) [RHEA:22584]
  Location: Cytoplasm
  Evidence for the pathway: by sequence model

Pathway: protoheme biosynthesis (porphyrin-containing compound metabolism) in Brucella suis biovar 1 (strain 1330).
